bZIP transcription factor complex, ATF6-ATF6B
Organism: Homo sapiens
Complex Portal accession: CPX-6595
Also called: ATF6alpha-ATF6beta transcription factor complex; ATF6A-ATF6B transcription factor complex
Assembly: Heterodimer

Transcription factor complex which binds to a specific DNA consensus sequence to regulate transcription. The DNA recognition sequence depends on the composition of the bZIP dimer with the complex either binding to the preferred region of one of the partners or to a novel bZIP cognate site. ATF6 is a master regulator of one of the three main branches of the endoplasmic reticulum (ER) unfolded protein response, regulating numerous genes that restore ER protein-folding capacity, after which it is rapidly degraded. ATF6B can bind to and transcriptionally induce many of the same genes as ATF6, but is a much weaker transcriptional activator and may primarily act as a modulator of ATF6.

Properties: In its transcriptionally inactive state, ATF6 and ATF6B are anchored in the ER partly by binding to the chaperone, glucose-regulated protein 78, HSPA5 (P11021), forming oligomers via intermolecular disulfide bonds between conserved cysteine residues in its luminal domain. When HSPA5 binds to unfolded proteins, the disulfide bonds in ATF6 and ATF6B, respectively, are reduced, which decreases ATF6 and ATF6B oligomerization, leading to the translocation of monomeric ATF6 and ATF6B to the Golgi, where they are proteolytically cleaved by the MBTPS1 (Q14703) and MBTPS2 (O43462) proteases, resulting in a soluble N-terminal region which is capable of entering the nucleus. Dimerization is mediated by the basic leucine-zipper (bZIP) 60-80 amino acid domain, consisting of a highly conserved DNA binding basic region and a more diversified leucine zipper dimerization region. The latter domain adopts an alpha helical structure where leucine, or leucine-like, side chains line up on the same side of the helix and interact with the alpha helix of the leucine zipper of the other family member to enable dimer formation.

Gene Ontology: RNA polymerase II transcription regulatory region sequence-specific DNA binding (GO:0000977); RNA polymerase II transcription regulator complex (GO:0090575); nucleus (GO:0005634); DNA-binding transcription factor activity, RNA polymerase II-specific (GO:0000981); regulation of transcription by RNA polymerase II (GO:0006357); ATF6-mediated unfolded protein response (GO:0036500)

Components:
ATF6 (Cyclic AMP-dependent transcription factor ATF-6 alpha, UniProt P18850), 1 copy
ATF6B (Cyclic AMP-dependent transcription factor ATF-6 beta, UniProt Q99941), 1 copy

Evidence: physical interaction evidence used in manual assertion (ECO:0000353); intact:EBI-26586936
References: PMID 28186491, PMID 23661758, PMID 32046286